Possible Homo sapiens genes, matched automatically to the figure's text: RAN, COMP, CTSF

Caption: The adult C. sinensis worm makes full use of bile fatty acids, sugars and amino acids as energy sources. All genes present in the citrate cycle and oxidative phosphorylation pathways were highly expressed, implying that the adult worm could obtain large amounts ATPs from aerobic respiration. (A) Fatty acid elongation. (B) Fatty acid metabolism. (C) Citrate cycle (TCA cycle). (D) Acetate:succinate cycle. (E) Fumarate reduction pathway. (F) Glycolysis/Gluconeogenesis. (G) Amino acid metabolism related to energy metabolism. (H) Oxidative phosphorylation.
Paper: The Carcinogenic Liver Fluke, Clonorchis sinensis: New Assembly, Reannotation and Analysis of the Genome and Characterization of Tissue Transcriptomes. Yan Huang, et al. PLoS One. 2013;8(1):e54732. PMC3559784, Figure 5
Pathway figure: The Carcinogenic Liver Fluke, Clonorchis sinensis: New Assembly, Reannotation and Analysis of the Genome and Characterization of Tissue Transcriptomes
